# serine protease 58
KEGG ortholog K22367
Symbol: PRSS58
EC: 3.4.21.-

## Functional classification
* KEGG Orthology (KO) > Brite Hierarchies > Protein families: metabolism > Peptidases and inhibitors
* Peptidases and inhibitors > Serine peptidases > Family S1: chymotrypsin family

## Genes in model organisms
* Homo sapiens (human): PRSS58
* Mus musculus (house mouse): Prss58
* Rattus norvegicus (rat): Prss58

## References
* Bubb KL et al. Scan of human genome reveals no new Loci under ancient balancing selection. Genetics 173:2165-77 (2006) doi:10.1534/genetics.106.055715
